microRNA: mmu-miR-540-5p
Species: Mus musculus
Database: miRTarBase
Content: experimentally tested microRNA to target interactions; genes are those of the organism named

Weak evidence from HITS-CLIP, PMID 23142080 (1):
- Abi2 (abl interactor 2)

Weak evidence from HITS-CLIP, PMID 23597149 (1):
- Slc26a1 (solute carrier family 26 (sulfate transporter), member 1)
